Tab1: innate immunity interactions
Curated in InnateDB. Organism: Mus musculus.

Ikbkb interacts with Tab1 (physical association). coimmunoprecipitation, epithelial cell, breast adenocarcinoma cell line, PMID 18316610
Map3k7 physically interacts with Tab1 (physical interaction). anti tag coimmunoprecipitation, kidney cell line, PMID 18206350
Mapk14 interacts with Tab1 (physical association). coimmunoprecipitation, dendritic cell, spleen, PMID 19224920
Mapk14 physically interacts with Tab1 (physical interaction). coimmunoprecipitation, heart, PMID 12829618